desmethylanthrotainin (cpd33354) in ModelSEED biochemistry

formula C19H14NO9, charge -1, mass 400.321; SMILES NC(=O)C1=C([O-])C[C@]2(O)Cc3cc4cc(O)cc(O)c4c(O)c3C(=O)[C@]2(O)C1=O; InChIKey HVDQGXCRCGWKFN-MOPGFXCFSA-M

MetaCyc CPD-17873

Formed in:
- NADPH + O2 + H+ + 12a-deshydroxy-desmethylanthrotainin => H2O + NADP + desmethylanthrotainin (rxn47953)
Consumed in:
- NADPH + O2 + H+ + desmethylanthrotainin => H2O + NADP + 5-hydroxy-desmethylanthrotainin (rxn46789)